ZDB-PUB-190821-8
Organism: Danio rerio
Type: Gene Ontology causal activity model

Activities in causal order:
1. activity of cxcr4a [PMID 31430272]
   is causally upstream of or within, positive effect (+) Kupffer's vesicle development [PMID 31430272]

2. activity of cxcl12b [PMID 31430272]
   is causally upstream of or within, positive effect (+) Kupffer's vesicle development [PMID 31430272]

3. activity of cxcr4a [PMID 31430272]
   is causally upstream of, positive effect (+) step 4 (G1/S transition of mitotic cell cycle) [PMID 31430272]

4. G1/S transition of mitotic cell cycle
   occurs in: forerunner cell group [PMID 31430272]
   part of: cell population proliferation [PMID 31430272]

5. activity of cxcr4a [PMID 31430272]
   is causally upstream of, positive effect (+) step 6 (cilium assembly) [PMID 31430272]

6. cilium assembly
   occurs in: Kupffer's vesicle [PMID 31430272]
   part of: Kupffer's vesicle development [PMID 31430272]

7. cell population proliferation
   occurs in: forerunner cell group [PMID 31430272]
   is causally upstream of, positive effect (+) step 8 (Kupffer's vesicle development) [PMID 31430272]

8. Kupffer's vesicle development
   is causally upstream of, positive effect (+) determination of left/right symmetry [PMID 31430272]

9. Kupffer's vesicle development
   is causally upstream of, positive effect (+) determination of left/right symmetry [PMID 31430272]
Other statements:
- G1/S transition of mitotic cell cycle
- Kupffer's vesicle development
- cell population proliferation
- cxcl12b
- cxcr4a
- determination of left/right symmetry
- forerunner cell group
- molecular_function

Gene products: cxcl12b, cxcr4a